Regulator: MAPK1 (mitogen-activated protein kinase 1) (part 5 of 5)
Species: Homo sapiens
Database: CollecTRI2
Regulator class: candidate transcription cofactor
Content: signed links from curated resources and from text mining of abstracts (ExTRI2); counts in brackets are statements of an increase or a decrease

Repressed targets, continued:
- INS: ExTRI2 (1 up, 1 down); PMID 25496032, 26950759, 20232313
- IRAK3: ExTRI2; PMID 19561104
- IRF1: ExTRI2 (1 up, 1 down); PMID 16091294, 22312430
- IRF4: ExTRI2; PMID 17357108
- IRF8: ExTRI2 (0 up, 3 down); PMID 22634617, 36362318
- ITGA2: ExTRI2; PMID 15304500, 12657625, 23116973, 15707584
- ITGA5: ExTRI2 (2 up, 4 down); PMID 15825163, 26252813, 21337395, 33081836
- ITGA6: ExTRI2 (1 up, 1 down); PMID 24632612, 29458046
- ITGAL: ExTRI2 (1 up, 3 down); PMID 30255285, 18523434, 11598192, 22142890
- ITGB4: ExTRI2; PMID 21677506
- ITGB6: ExTRI2; PMID 31722981
- ITGB7: ExTRI2; PMID 23430108
- ITPR3: ExTRI2; PMID 28669047
- KAT7: ExTRI2 (1 up, 1 down); PMID 23319590
- KDM1A: ExTRI2; PMID 33367935
- KDM2A (lysine demethylase 2A): ExTRI2; PMID 35508523
- KDM6B: ExTRI2; PMID 22020331
- KL: ExTRI2 (1 up, 1 down); PMID 24386260, 19913601
- KLF11: ExTRI2; PMID 12006497
- KLF2 (KLF transcription factor 2): ExTRI2 (3 up, 3 down); PMID 31159593, 17114421, 37795100, 24905170
- KLF6: ExTRI2; PMID 28572744
- KLRK1: ExTRI2 (1 up, 1 down); PMID 29113321, 36848930
- KRT10: ExTRI2 (2 up, 2 down); PMID 28094876, 26202967, 27060689, 25178105, 26682158
- LAG3: ExTRI2; PMID 35195762
- LGALS1: ExTRI2 (0 up, 2 down); PMID 15663199, 38192129, 28664215
- LGR4 (leucine rich repeat containing G protein-coupled receptor 4): ExTRI2 (1 up, 1 down); PMID 36778401, 32626928
- LHCGR: ExTRI2 (4 up, 2 down); PMID 18372343, 21147848, 25673531, 19464346, 15269104
- LINC01089: ExTRI2; PMID 31062668
- LOX: ExTRI2 (0 up, 2 down); PMID 28878297, 29472856, 35792886, 35005114
- LPL: ExTRI2 (1 up, 2 down); PMID 26542288, 37225283
- LRP2: ExTRI2 (0 up, 2 down); PMID 36012119
- LTC4S: ExTRI2; PMID 16980379
- LY96: ExTRI2 (3 up, 1 down); PMID 21909400, 18181766
- LYVE1: ExTRI2; PMID 26966180
- MAOA (monoamine oxidase A): ExTRI2; PMID 19539632
- MAP2K7: ExTRI2 (4 up, 4 down); PMID 31115482, 32532957, 27115708, 32778845, 19465001, 34260260, 33784561, 23226437 and 4 more
- MAPK10: ExTRI2; PMID 33336891
- MAPK8: ExTRI2 (9 up, 8 down); PMID 29344654, 16849472, 37849727, 20025124, 15689616, 27284329, 9756915, 11312276 and 11 more
- MARCKSL1: ExTRI2; PMID 17292354
- MCAM: ExTRI2 (1 up, 3 down); PMID 34662464, 26004137, 24743054
- MCEE: ExTRI2; PMID 35361954
- MCRIP1: ExTRI2; PMID 25728771
- MDK: ExTRI2 (1 up, 2 down); PMID 8226933, 19219045, 20847054
- MFN2: ExTRI2; PMID 30136162, 25064321, 24610934
- MGAT3: ExTRI2; PMID 28245423, 23300837
- MIR10A: ExTRI2; PMID 31829310
- MIR122: ExTRI2; PMID 27846390
- MIR124-3: ExTRI2; PMID 29241165
- MIR127 (microRNA 127): ExTRI2; PMID 23762330
- MIR142: ExTRI2 (0 up, 2 down); PMID 26690966, 34386429
- MIR145: ExTRI2 (0 up, 5 down); PMID 23879998, 24848371, 29156696, 30876463
- MIR149: ExTRI2 (0 up, 2 down); PMID 32790946
- MIR183: ExTRI2; PMID 36988055
- MIR185 (microRNA 185): ExTRI2; PMID 34681583
- MIR191 (microRNA 191): ExTRI2; PMID 22198386
- MIR199A1: ExTRI2 (0 up, 2 down); PMID 32366479
- MIR200C: ExTRI2 (0 up, 2 down); PMID 37807322, 24885194
- MIR203A: ExTRI2 (0 up, 2 down); PMID 26790955, 23552555
- MIR204: ExTRI2; PMID 36276640
- MIR215: ExTRI2 (1 up, 1 down); PMID 33481227, 36522730
- MIR27B (microRNA 27b): ExTRI2; PMID 26244871
- MIR328: ExTRI2; PMID 30894370
- MIR34A: ExTRI2 (2 up, 2 down); PMID 33344699, 20299489, 26459758, 38085735, 25396727
- MIR374B: ExTRI2; PMID 26713602
- MIR422A: ExTRI2 (0 up, 3 down); PMID 33107637
- MIR519D: ExTRI2 (0 up, 2 down); PMID 25003330
- MIR98: ExTRI2; PMID 26244871
- MITF: ExTRI2 (30 up, 50 down); PMID 26814135, 29486182, 18628967, 33545118, 36272492, 30084054, 23792203, 26518989 and 59 more
- MS4A1: ExTRI2; PMID 22614033
- MST1: ExTRI2 (1 up, 1 down); PMID 27238285, 30795621
- MSTN: ExTRI2 (3 up, 2 down); PMID 24454989, 24614098, 20419100
- MSX2: ExTRI2 (1 up, 2 down); PMID 17516553, 15905316, 23593111
- MTTP: ExTRI2 (0 up, 2 down); PMID 15919788, 12716735
- MUC17: ExTRI2; PMID 25774422
- MX1: ExTRI2 (1 up, 2 down); PMID 17505473, 20309637
- MYADM (myeloid associated differentiation marker): ExTRI2; PMID 27199451
- MYL2: ExTRI2 (1 up, 1 down); PMID 8589450, 33718092
- MYOG: ExTRI2 (3 up, 5 down); PMID 32725423, 16351709, 29973406, 29967311, 36328118, 32033454, 18443411
- NANOG: ExTRI2 (7 up, 12 down); PMID 35976266, 22085933, 38233377, 34321458, 23613754, 23628590, 21732408, 24643025 and 12 more
- NEBL: ExTRI2; PMID 32325347
- NEUROD1: ExTRI2; PMID 12297313, 33088261, 28925510
- NEUROG2: ExTRI2; PMID 24501358
- NFYA: ExTRI2; PMID 30392062
- NGFR: ExTRI2 (1 up, 3 down); PMID 24026251, 29930101
- NONO: ExTRI2; PMID 16858730
- NOTCH1: ExTRI2 (1 up, 1 down); PMID 25608512, 23566955
- NOXA1 (NADPH oxidase activator 1): ExTRI2 (1 up, 1 down); PMID 20230789
- NPC2: ExTRI2; PMID 34445279
- NPHS1: ExTRI2; PMID 29987888
- NPY: ExTRI2 (1 up, 1 down); PMID 11281640, 19524132
- NR0B2: ExTRI2; PMID 19390091
- NR1H4: ExTRI2 (0 up, 2 down); PMID 22969091
- NR1I3: ExTRI2; PMID 19302787
- NR2E1 (nuclear receptor subfamily 2 group E member 1): ExTRI2; PMID 18818436
- NR3C1: ExTRI2; PMID 18441395
- NTS: ExTRI2 (5 up, 2 down); PMID 21508335, 30917119, 26528831
- NTSR1: ExTRI2 (1 up, 1 down); PMID 20663927
- OCLN: ExTRI2 (5 up, 6 down); PMID 31288745, 32683294, 25999789, 29050311, 30877143, 26984549, 37129719, 30311220 and 4 more
- OGG1: ExTRI2 (3 up, 1 down); PMID 21925250
- OLFM1: ExTRI2; PMID 25999259
- OPRK1: ExTRI2 (0 up, 2 down); PMID 12171913
- OSTF1: ExTRI2; PMID 21501342
- OTX2: ExTRI2; PMID 22085933
- P4HA1 (prolyl 4-hydroxylase subunit alpha 1): ExTRI2; PMID 24080182
- PA2G4: ExTRI2; PMID 22576745
- PACS2 (phosphofurin acidic cluster sorting protein 2): ExTRI2 (0 up, 4 down); PMID 38169625
- PALLD: ExTRI2; PMID 22216253, 31362132
- PANX1: ExTRI2; PMID 31666990
- PAX6: ExTRI2 (0 up, 4 down); PMID 15659382, 24354619, 23326536, 34890804, 34700241, 22085933, 26682158
- PCSK9: ExTRI2 (1 up, 1 down); PMID 30335889, 28232185
- PDCD4: ExTRI2 (2 up, 6 down); PMID 30257106, 22387281, 35306137, 24778037, 27533779, 23758151, 23469214
- PDE4A: ExTRI2 (2 up, 2 down); PMID 20392484, 15066910, 12444918, 23986500, 14684879, 14641023
- PDE4D: ExTRI2 (1 up, 3 down); PMID 10851231, 35597479, 10828059, 10187850
- PDE5A: ExTRI2; PMID 21251608
- PDGFB: ExTRI2 (1 up, 3 down); PMID 32536815, 24631531, 15339908, 10753966
- PDGFRA: ExTRI2 (2 up, 2 down); PMID 24489888, 14593115, 11481486
- PDIA3: ExTRI2; PMID 19703194
- PDK4: ExTRI2; PMID 21852536
- PDPK1: ExTRI2; PMID 29073620
- PDZK1: ExTRI2; PMID 28223944
- PEBP1: ExTRI2 (2 up, 4 down); PMID 29315556, 33151569, 23135610, 27899290, 19367706, 22973961, 20736375, 36789691
- PFKFB3: ExTRI2 (1 up, 1 down); PMID 32460388, 22115192
- PGP (phosphoglycolate phosphatase): ExTRI2 (1 up, 1 down); PMID 32992085, 20676745, 21584498, 17953842, 28681913
- PICSAR: ExTRI2; PMID 27049681
- PKD1 (polycystin 1, transient receptor potential channel interacting): ExTRI2 (0 up, 3 down); PMID 28077787, 28552828
- PKD2: ExTRI2; PMID 28552828
- PLA2R1: ExTRI2; PMID 35670653
- PLAC8: ExTRI2 (0 up, 3 down); PMID 20072156
- PLIN1: ExTRI2 (1 up, 2 down); PMID 21701568, 31121164
- PML: ExTRI2 (0 up, 3 down); PMID 22033920
- PNPLA2: ExTRI2 (1 up, 1 down); PMID 20697416, 26569053
- POU2F3: ExTRI2; PMID 25178105
- PPARA: ExTRI2 (1 up, 4 down); PMID 33798787, 35320977, 10495776, 17223797, 35904817
- PPARG: ExTRI2 (21 up, 20 down); PMID 20553736, 15711576, 15252128, 17101779, 25937083, 12270934, 33370564, 21839191 and 37 more
- PPFIBP2: ExTRI2 (0 up, 2 down); PMID 22328529
- PPID: ExTRI2 (1 up, 3 down); PMID 25614335, 36563952, 28428752, 20080742
- PPP1R14C: ExTRI2; PMID 17516844
- PRKAA2: ExTRI2 (0 up, 2 down); PMID 25846811
- PRKAB1: ExTRI2; PMID 36652537
- PRKCD: ExTRI2; PMID 26336156
- PRKDC: ExTRI2 (1 up, 6 down); PMID 23098854, 8060336, 25776829, 23832672
- PRRT2: ExTRI2 (1 up, 1 down); PMID 11744731, 11909643, 22065579
- PRSS50: ExTRI2 (1 up, 3 down); PMID 20506264
- PTEN: ExTRI2 (4 up, 11 down); PMID 17638924, 23129115, 18059158, 24866016, 23684551, 19881543, 22387281, 16096376 and 5 more
- PTGER4: ExTRI2; PMID 18346464
- PTN: ExTRI2 (2 up, 1 down); PMID 16513091, 19058221
- PTPA: ExTRI2 (1 up, 3 down); PMID 30651219, 26935534, 17200115, 26872988, 26876307
- PTPN11: ExTRI2 (1 up, 1 down); PMID 30605687, 11896055, 29483824, 19835954, 14967142
- PTRH2: ExTRI2; PMID 29170133
- PTTG1 (PTTG1 regulator of sister chromatid separation, securin): ExTRI2 (1 up, 1 down); PMID 34400144, 23977008
- RAB17: ExTRI2 (0 up, 3 down); PMID 22328529, 26191189
- RAB7B (RAB7B, member RAS oncogene family): ExTRI2; PMID 19587007
- RAG1: ExTRI2; PMID 14624253
- RANGAP1: ExTRI2 (1 up, 1 down); PMID 16902592
- RAP1GAP: ExTRI2; PMID 30144784
- RARA: ExTRI2 (0 up, 3 down); PMID 36497371, 31359390
- RASGRP1: ExTRI2 (1 up, 1 down); PMID 33512434, 24213576
- RB1: ExTRI2 (0 up, 2 down); PMID 21816898, 37488242, 25639353
- RECK (reversion inducing cysteine rich protein with kazal motifs): ExTRI2 (1 up, 9 down); PMID 15093608, 16377629, 14614450, 24095877, 20154725, 21468925, 24532189
- REST: ExTRI2; PMID 20077763
- REXO1: ExTRI2; PMID 24643025
- RIF1: ExTRI2 (1 up, 1 down); PMID 34852220
- RIPK1 (receptor interacting serine/threonine kinase 1): ExTRI2 (1 up, 1 down); PMID 29880840, 16948396
- ROCK1: ExTRI2; PMID 11179220
- RORC: ExTRI2; PMID 26194464
- RUNX3: ExTRI2 (0 up, 4 down); PMID 22266963, 22222375, 23430108
- RXRA: ExTRI2 (1 up, 1 down); PMID 15331595, 17223797
- SAMMSON: ExTRI2; PMID 34087780
- SAT2 (spermidine/spermine N1-acetyltransferase family member 2): ExTRI2; PMID 12810851
- SCAI: ExTRI2; PMID 38009531
- SCARB1: ExTRI2 (0 up, 3 down); PMID 25625330, 30639475, 23430108, 16901926
- SCGB3A2: ExTRI2; PMID 18978304
- SCNN1A: ExTRI2 (2 up, 6 down); PMID 37095538, 10722699, 35023666, 17956870, 17724164
- SCNN1G (sodium channel epithelial 1 subunit gamma): ExTRI2; PMID 26302186
- SDC2: ExTRI2; PMID 31938308, 34596215
- SDC4: ExTRI2; PMID 22268118
- SEMA3A: ExTRI2; PMID 25478809
- SENP2: ExTRI2; PMID 29969578
- SERPINB9: ExTRI2; PMID 17237823
- SH2D1A: ExTRI2; PMID 17627615
- SHANK3: ExTRI2; PMID 30696942
- SIRT2: ExTRI2 (1 up, 1 down); PMID 28088387, 32408405
- SKP2: ExTRI2 (1 up, 2 down); PMID 29256223, 24177224, 22740686, 25739982
- SLC11A2: ExTRI2; PMID 25239763
- SLC12A1: ExTRI2 (1 up, 2 down); PMID 25239597, 31070932
- SLC12A5: ExTRI2 (0 up, 2 down); PMID 30186110
- SLC2A3: ExTRI2 (1 up, 1 down); PMID 29943101, 20870738
- SLC5A5: ExTRI2 (0 up, 5 down); PMID 20629553, 30337961, 24353283, 18004977
- SLC6A4: ExTRI2 (0 up, 2 down); PMID 29030987, 35670957
- SLC7A1: ExTRI2; PMID 26062636, 21846809
- SLC9A3: ExTRI2 (0 up, 5 down); PMID 21881005, 30377691, 21940669
- SLC9C1: ExTRI2 (0 up, 2 down); PMID 15687249
- SLTM: ExTRI2 (1 up, 1 down); PMID 36428800
- SMAD1: ExTRI2 (1 up, 2 down); PMID 11811554, 30831154, 28322449
- SMAD6: ExTRI2; PMID 15033458
- SMAD7: ExTRI2 (1 up, 2 down); PMID 15300592, 19772524
- SMARCC1: ExTRI2; PMID 15016814, 15016815
- SMARCD3 (SWI/SNF related BAF chromatin remodeling complex subunit D3): ExTRI2 (0 up, 2 down); PMID 24458360
- SMN1: ExTRI2 (1 up, 1 down); PMID 23467345, 38170570
- SNCG: ExTRI2; PMID 33788083
- SOAT1: ExTRI2; PMID 21321313
- SOCS1: ExTRI2 (1 up, 1 down); PMID 22547696, 32289665
- SOD1: ExTRI2 (2 up, 2 down); PMID 19016906, 27394961, 27513069, 18096609, 26699938, 24849420, 25198200
- SOD3: ExTRI2 (2 up, 2 down); PMID 26990420, 21077177, 22313459, 27049436
- SORBS2: ExTRI2; PMID 31911856
- SORT1: ExTRI2; PMID 23904453
- SOS1: ExTRI2; PMID 20724475, 37895840, 29440291
- SOST: ExTRI2 (1 up, 1 down); PMID 23362266, 30735798
- SOX1: ExTRI2 (0 up, 2 down); PMID 34876142
- SOX10: ExTRI2; PMID 33091368, 30377664
- SOX2: ExTRI2 (1 up, 1 down); PMID 32531042, 29526737, 33747724, 30638124, 30683853, 36989345, 33495473
- SOX6: ExTRI2; PMID 25068118
- SPDEF: ExTRI2 (1 up, 1 down); PMID 36276640, 34139546
- SPIC: ExTRI2; PMID 37595034
- SPRED1: ExTRI2 (0 up, 2 down); PMID 37398419, 21531714, 25202123
- SPRED2: ExTRI2; PMID 33023313
- SPRY2 (sprouty RTK signaling antagonist 2): ExTRI2 (2 up, 2 down); PMID 32160544, 20881000, 30156739, 36749775, 23239100, 20890302, 29949784, 35405317
- SPRY4: ExTRI2 (4 up, 3 down); PMID 11495895, 14977631, 29964027, 37398419, 16339969, 37552049, 36362153, 25294825
- SQSTM1: ExTRI2 (2 up, 1 down); PMID 25128814, 33584322
- SRF: ExTRI2; PMID 15576363, 15531578, 29472703, 18498735, 29341215, 35817647
- SRI: ExTRI2; PMID 30171603
- STIM1: ExTRI2 (1 up, 1 down); PMID 20736304, 27868128, 28866365, 34715400, 29748135
- STK11: ExTRI2 (2 up, 5 down); PMID 22576182, 35992082, 24928904, 25846811
- STK3: ExTRI2; PMID 27238285
- STRN3: ExTRI2; PMID 28790387
- SYP: ExTRI2 (0 up, 3 down); PMID 25755825, 20162412, 32062019
- SYPL1 (synaptophysin like 1): ExTRI2; PMID 33042794
- TAC1: ExTRI2; PMID 31632551, 21160161, 11784793
- TBX3: ExTRI2; PMID 23613754
- TCF3: ExTRI2; PMID 11175815, 14566327
- TCF7: ExTRI2 (1 up, 1 down); PMID 34644536, 26642437
- TCF7L1: ExTRI2; PMID 31322782
- TESC: ExTRI2; PMID 20060826
- TET1: ExTRI2 (0 up, 2 down); PMID 25466250, 29088821
- TFEB: ExTRI2; PMID 30158533
- TFF3: ExTRI2 (1 up, 1 down); PMID 10220499, 34801851
- TGFBR3: ExTRI2; PMID 30365043
- THBS1 (thrombospondin 1): ExTRI2 (7 up, 4 down); PMID 22592401, 28274095, 20370578, 16141331, 15672871, 33407520, 29408825, 25963668
- THSD7A: ExTRI2; PMID 35670653
- TIMELESS: ExTRI2 (3 up, 1 down); PMID 30629587
- TIMP2: ExTRI2 (2 up, 2 down); PMID 16904070, 22841774, 24587321, 24039823, 16005185
- TIMP4: ExTRI2 (2 up, 1 down); PMID 22216069, 17707437, 19308943
- TNFRSF1A: ExTRI2 (1 up, 3 down); PMID 18442799, 10702263, 29959727, 11606045, 15865443, 10551865
- TNFSF15: ExTRI2 (0 up, 2 down); PMID 28097093
- TPM2: ExTRI2; PMID 22965424
- TPR: ExTRI2; PMID 30228202, 18794356
- TPX2: ExTRI2; PMID 16532023
- TRAPPC4: ExTRI2 (1 up, 1 down); PMID 23625650, 24104608
- TRIB3: ExTRI2 (1 up, 1 down); PMID 26190261, 32874132
- TRIM32: ExTRI2 (0 up, 2 down); PMID 31621984
- TRPC1: ExTRI2 (0 up, 2 down); PMID 27543340, 23099844
- TRPM7: ExTRI2 (1 up, 1 down); PMID 28860220, 34285910
- TSC2: ExTRI2 (0 up, 2 down); PMID 15647351, 22834838, 17922028, 15757502, 26775702, 21289294
- TSC22D3: ExTRI2; PMID 17054908
- TTF1: ExTRI2; PMID 10733581
- TUBA1B: ExTRI2 (1 up, 1 down); PMID 30458452, 30972173
- TWSG1 (twisted gastrulation BMP signaling modulator 1): ExTRI2; PMID 29088821
- TXNIP (thioredoxin interacting protein): ExTRI2 (4 up, 5 down); PMID 28694028, 35453780, 35888758, 28669627, 24720336, 31320475
- TYR: ExTRI2 (18 up, 38 down); PMID 24680613, 20208349, 23792203, 17617702, 26518989, 23099844, 21899547, 28590410 and 44 more
- UCP2: ExTRI2; PMID 18068334
- UGDH: ExTRI2 (2 up, 1 down); PMID 18717819, 12910476, 20717929
- UPP1: ExTRI2; PMID 15054105
- USP1: ExTRI2; PMID 33461373
- VKORC1: ExTRI2; PMID 30306378
- VN1R17P: ExTRI2; PMID 18777088
- VPS9D1: ExTRI2; PMID 33192510
- VRK3: ExTRI2 (1 up, 1 down); PMID 27941812, 33067254
- VTN: ExTRI2; PMID 36634744
- WDR48: ExTRI2; PMID 33461373
- WIPI1: ExTRI2; PMID 37620393
- WLS: ExTRI2; PMID 33437943
- WNT4 (Wnt family member 4): ExTRI2; PMID 19118527
- WT1: ExTRI2; PMID 27014421
- XAF1: ExTRI2 (1 up, 1 down); PMID 30042418, 37215993, 17385215
- XBP1: ExTRI2; PMID 22984080
- XIAP: ExTRI2 (5 up, 4 down); PMID 33631302, 19649722, 17934787, 18949556, 15292176, 23423712, 30801954
- XPO5: ExTRI2; PMID 27846390
- XYLT2: ExTRI2; PMID 28045041
- ZC3HC1: ExTRI2; PMID 22955283
- ZFP36: ExTRI2 (0 up, 4 down); PMID 21593445, 29627822, 26371861, 15504035
- ZFP90: ExTRI2 (2 up, 1 down); PMID 10788486
- ZHX2: ExTRI2 (1 up, 3 down); PMID 21478863, 10852350, 29141593, 33094104, 23667175

Targets with no sign in the literature, given a positive sign by the database's default rules (239):
- A1BG: ExTRI2; PMID 34355529
- ADCYAP1: ExTRI2; PMID 27745706
- ADCYAP1R1: ExTRI2; PMID 27745706
- ADRB3: ExTRI2; PMID 29661693
- AGFG2: ExTRI2; PMID 30228202
- AKAP13: ExTRI2; PMID 30239831
- AMBRA1: ExTRI2; PMID 35294968
- APC: ExTRI2; PMID 22399805
- ARHGAP1: ExTRI2; PMID 20439493, 18372245
- ARHGAP31: ExTRI2; PMID 16024771
- ARHGAP35: ExTRI2; PMID 20439493
- ARHGAP6: ExTRI2; PMID 18372245
- ARRB2: ExTRI2; PMID 21644508
- ATG5: ExTRI2; PMID 30701994
- ATP6V1B1: ExTRI2; PMID 30648263
- ATP8A2: ExTRI2; PMID 18280666
- B3GNT5: ExTRI2; PMID 32575164
- BIN1: ExTRI2; PMID 33729626
- BMI1: ExTRI2; PMID 30848513, 15563468
- BMP6: ExTRI2; PMID 35163468
- BNIP3L: ExTRI2; PMID 29901120
- C1QBP: ExTRI2; PMID 11866440
- C1QTNF6: ExTRI2; PMID 27125977
- CADM3: ExTRI2; PMID 36502948
- CADPS2: ExTRI2; PMID 23472874
- CALCR: ExTRI2; PMID 23169443
- CALD1: ExTRI2; PMID 10843887, 9124375, 35181997, 10514499, 16453176
- CAPN1 (calpain 1): ExTRI2; PMID 25880105
- CCAT2: ExTRI2; PMID 29298720
- CCNG1: ExTRI2; PMID 11761456
- CCR4: ExTRI2; PMID 27356745, 28645139
- CD33: ExTRI2; PMID 33729626, 12693948
- CDC20: ExTRI2; PMID 37934103
- CDKN1C: ExTRI2; PMID 26211463
- CHI3L1: ExTRI2; PMID 21978279
- CHKA: ExTRI2; PMID 22312289
- CLDN11: ExTRI2; PMID 26242735
- CLDN8: ExTRI2; PMID 35322299
- CLDN9: ExTRI2; PMID 37719361
- CLEC2D: ExTRI2; PMID 20415786
- CNN2: ExTRI2; PMID 33729626
- CPEB4: ExTRI2; PMID 27802129
- CPNE8: ExTRI2; PMID 23472874
- CRHBP: ExTRI2; PMID 15976007
- CSE1L: ExTRI2; PMID 25973023
- CSK: ExTRI2; PMID 34475781
- CSN2: ExTRI2; PMID 27016479
- CST3: ExTRI2; PMID 19956729
- CYLD: ExTRI2; PMID 23347154
- DCC: ExTRI2; PMID 21070949
- DCP1A: ExTRI2; PMID 23637887
- DLGAP5: ExTRI2; PMID 35231659
- DLX1: ExTRI2; PMID 21357706
- DPYSL3: ExTRI2; PMID 26934554
- DUXAP9: ExTRI2; PMID 36462499
- DYNC1I2: ExTRI2; PMID 23434660
- E2F7: ExTRI2; PMID 29772445
- E2F8: ExTRI2; PMID 25892397
- ECT2: ExTRI2; PMID 37934103
- EGLN1: ExTRI2; PMID 31285371
- EGLN2: ExTRI2; PMID 18710826
- EMP3: ExTRI2; PMID 37730106
- EP300: ExTRI2; PMID 16270297
- ETV6: ExTRI2; PMID 15060146
- EXOC7: ExTRI2; PMID 22595671
- FFAR1: ExTRI2; PMID 29981843
- FFAR4: ExTRI2; PMID 19471906
- FGD5: ExTRI2; PMID 34163322
- FGFR2: ExTRI2; PMID 33159233, 31770328
- FHL2: ExTRI2; PMID 26658111
- FKBP4: ExTRI2; PMID 36810730
- FNDC4: ExTRI2; PMID 38181585
- FOXK1 (forkhead box K1): ExTRI2; PMID 35231659
- FSTL1: ExTRI2; PMID 34813964
- FZR1: ExTRI2; PMID 28174173
- GAB1: ExTRI2; PMID 10593929, 15379552
- GAB2: ExTRI2; PMID 21930791
- GAD2: ExTRI2; PMID 20739478
- GALNT14: ExTRI2; PMID 23708057
- GALR3: ExTRI2; PMID 32841709
- GORASP2: ExTRI2; PMID 18434598
- GP1BA: ExTRI2; PMID 35569185
- GPR55: ExTRI2; PMID 20506567
- GRIN1: ExTRI2; PMID 17555845
- GRIP1: ExTRI2; PMID 11301320
- GRM5 (glutamate metabotropic receptor 5): ExTRI2; PMID 24722299
- HCK: ExTRI2; PMID 27840303
- HDAC2: ExTRI2; PMID 30363984
- HDAC3: ExTRI2; PMID 25940092
- HDGF: ExTRI2; PMID 35038192
- HK1: ExTRI2; PMID 33204111
- HOTAIRM1: ExTRI2; PMID 30551410
- HSD3B2 (hydroxy-delta-5-steroid dehydrogenase, 3 beta- and steroid delta-isomerase 2): ExTRI2; PMID 29757997
- HSPA9: ExTRI2; PMID 32291414
- HTR1A: ExTRI2; PMID 32502508
- IFNL2 (interferon lambda 2): ExTRI2; PMID 32274168
- IGF2BP1: ExTRI2; PMID 33747724
- IGKV4-1: ExTRI2; PMID 26165836
- IL9 (interleukin 9): ExTRI2; PMID 12807488
- ILF3: ExTRI2; PMID 31772275
- INF2: ExTRI2; PMID 31354004
- IPO7: ExTRI2; PMID 29552126
- IQGAP1 (IQ motif containing GTPase activating protein 1): ExTRI2; PMID 24488174
- ITGB8: ExTRI2; PMID 32202906
- ITPKB: ExTRI2; PMID 27600695
- KCND2: ExTRI2; PMID 16600858, 16251476, 11080179, 18795890, 11040264, 16135544, 18045912
- KCNQ2: ExTRI2; PMID 36070693
- KHDRBS1: ExTRI2; PMID 12478298, 21489997
- KIF26B: ExTRI2; PMID 27499703
- KLC1: ExTRI2; PMID 21385839
- LAP3: ExTRI2; PMID 35941558
- LEF1: ExTRI2; PMID 24716919
- LGR5: ExTRI2; PMID 29917164
- LIMA1: ExTRI2; PMID 17875928
- LINC00324: ExTRI2; PMID 36493845
- LONP1: ExTRI2; PMID 12372343
- LRIG1: ExTRI2; PMID 27465333
- LY6G6D: ExTRI2; PMID 30670049
- MAGEC2: ExTRI2; PMID 33279609
- MAPK7: ExTRI2; PMID 31229623
- MARCKS: ExTRI2; PMID 8849678
- MED14 (mediator complex subunit 14): ExTRI2; PMID 24049075
- MFN1: ExTRI2; PMID 25801171
- MICAL2: ExTRI2; PMID 18700133
- MICB: ExTRI2; PMID 35078573
- MIR107: ExTRI2; PMID 27571925
- MIR196A2: ExTRI2; PMID 23250869
- MIR30D: ExTRI2; PMID 27571925
- MIR431 (microRNA 431): ExTRI2; PMID 25869071
- MIR432: ExTRI2; PMID 31922210
- MRTFB: ExTRI2; PMID 28188228
- MT1B (metallothionein 1B): ExTRI2; PMID 17214991
- MTURN (maturin, neural progenitor differentiation regulator homolog): ExTRI2; PMID 33528492
- MTUS1: ExTRI2; PMID 33355363
- MYB (MYB proto-oncogene, transcription factor): ExTRI2; PMID 8336948
- MYBBP1A: ExTRI2; PMID 11301320
- NAB2: ExTRI2; PMID 35231659
- NAMPT: ExTRI2; PMID 27006946
- NCKIPSD: ExTRI2; PMID 14559906
- NCR3: ExTRI2; PMID 30641867
- NELFA: ExTRI2; PMID 36463234
- NES: ExTRI2; PMID 29037070
- NID2: ExTRI2; PMID 22024355
- NLRP1 (NLR family pyrin domain containing 1): ExTRI2; PMID 33396632
- NR1D1: ExTRI2; PMID 33676046
- NUMB: ExTRI2; PMID 27041567
- OPA1: ExTRI2; PMID 32984338, 31173361
- OPRL1: ExTRI2; PMID 30665329
- OSMR: ExTRI2; PMID 32615164
- PAK4: ExTRI2; PMID 35591837
- PCF11: ExTRI2; PMID 35756640
- PCNT: ExTRI2; PMID 26083368
- PDK1: ExTRI2; PMID 17537959
- PDYN (prodynorphin): ExTRI2; PMID 11784793
- PEA15: ExTRI2; PMID 22584435, 21436256
- PER2 (period circadian regulator 2): ExTRI2; PMID 33837202
- PIEZO1: ExTRI2; PMID 32323761
- PIK3R2: ExTRI2; PMID 30051511
- PIN1: ExTRI2; PMID 30355620
- PLCB1: ExTRI2; PMID 11287604
- PLXNB1: ExTRI2; PMID 19483722
- PPA1: ExTRI2; PMID 8940056
- PPME1: ExTRI2; PMID 29577269
- PPP1R13L: ExTRI2; PMID 26109723
- PPP2R2A: ExTRI2; PMID 29703843
- PRAME: ExTRI2; PMID 37173882
- PRKCI (protein kinase C iota): ExTRI2; PMID 28905214
- PRKD1: ExTRI2; PMID 24709100
- PRMT2IP: ExTRI2; PMID 35044772
- PTPN1 (protein tyrosine phosphatase non-receptor type 1): ExTRI2; PMID 34370343
- PTPRA: ExTRI2; PMID 17953842
- RAB4A: ExTRI2; PMID 8112321
- RAD23A: ExTRI2; PMID 10679243
- RAMP2: ExTRI2; PMID 34911614
- RAN (RAN, member RAS oncogene family): ExTRI2; PMID 36834476
- RAP1A: ExTRI2; PMID 25562427
- RASAL3: ExTRI2; PMID 36876119
- RASSF2: ExTRI2; PMID 19555684
- RBFOX2: ExTRI2; PMID 16051824
- RBM17 (RNA binding motif protein 17): ExTRI2; PMID 22615491
- REL: ExTRI2; PMID 12595531
- RERG: ExTRI2; PMID 32654025
- RET: ExTRI2; PMID 19805545
- RGS16: ExTRI2; PMID 38141114
- RNF2: ExTRI2; PMID 19405034
- RNF41: ExTRI2; PMID 30543152
- RPS3 (ribosomal protein S3): ExTRI2; PMID 15950189
- RSPO1: ExTRI2; PMID 28740264
- RSU1 (Ras suppressor protein 1): ExTRI2; PMID 18436335
- S100A6: ExTRI2; PMID 21816898
- S100P: ExTRI2; PMID 21751241
- SBNO1: ExTRI2; PMID 16845326
- SDC1: ExTRI2; PMID 18076060
- SERPINA1: ExTRI2; PMID 34355529
- SERPIND1: ExTRI2; PMID 35163468
- SHOC2 (SHOC2 leucine rich repeat scaffold protein): ExTRI2; PMID 30333251
- SIGMAR1: ExTRI2; PMID 32822804
- SKA2: ExTRI2; PMID 20470754
- SKI: ExTRI2; PMID 16845326
- SKIL: ExTRI2; PMID 23178716
- SLC1A5: ExTRI2; PMID 37928274
- SLC4A4: ExTRI2; PMID 18094367
- SLC7A5: ExTRI2; PMID 36505791
- SMN2: ExTRI2; PMID 23467345
- SORBS3: ExTRI2; PMID 15184391, 17486060
- SOS2: ExTRI2; PMID 34748306
- SPON2: ExTRI2; PMID 32614521
- SPX: ExTRI2; PMID 32841709
- STAT4: ExTRI2; PMID 10820390
- STRN: ExTRI2; PMID 30559394
- SYDE1: ExTRI2; PMID 37838331
- TAGLN2: ExTRI2; PMID 30041673
- TAL1: ExTRI2; PMID 35569185, 24405580
- TEAD3: ExTRI2; PMID 28188228
- TFCP2: ExTRI2; PMID 12858339
- TGIF2: ExTRI2; PMID 36647029
- TNFRSF25: ExTRI2; PMID 11606045
- TOP2B: ExTRI2; PMID 38097570
- TP63: ExTRI2; PMID 23250869
- TPPP: ExTRI2; PMID 17693641
- TRAP1 (TNF receptor associated protein 1): ExTRI2; PMID 28099845
- TREM2: ExTRI2; PMID 33729626
- TRH (thyrotropin releasing hormone): ExTRI2; PMID 18427988
- TSC1: ExTRI2; PMID 15647351
- TSHR: ExTRI2; PMID 24353283
- TWIST2: ExTRI2; PMID 20448405
- TYROBP: ExTRI2; PMID 33729626
- UCN3 (urocortin 3): ExTRI2; PMID 17407569
- UHRF2: ExTRI2; PMID 23472874
- UNG: ExTRI2; PMID 10679243
- VIPR1 (vasoactive intestinal peptide receptor 1): ExTRI2; PMID 18555660
- WDPCP: ExTRI2; PMID 33598458
- WWC1: ExTRI2; PMID 28664913
- XRCC1: ExTRI2; PMID 12643788
- ZFP36L2: ExTRI2; PMID 25106868
- ZFP82: ExTRI2; PMID 28677721
- ZFPM1: ExTRI2; PMID 35569185
- ZFX: ExTRI2; PMID 37096071
- ZNF24: ExTRI2; PMID 36505791
